Ligand: Sema2b
Organism: Drosophila melanogaster

Receptors in cell-cell communication lists:
PlexB (Plexin-B): listed by FlyPhoneDB, FlyPhoneDB2; other; high rank; annotation
Egfr (Epidermal growth factor receptor): listed by FlyPhoneDB2; other; moderate rank; prediction
PlexA: listed by FlyPhoneDB2; other; moderate rank; prediction